Organism: Pseudomonas aeruginosa PAO1
Location: Outer Membrane
General function: transport
Specific function: porin activity

Gene Ontology
Component: integral component of membrane
Function: porin activity
Process: transport

Protein: probable porin (PA3588); also called opdR